MNXR183816: mycocerosate synthase

Reaction: 4 (S)-methylmalonyl-CoA (MNXM1107904) + 12 H(+) (MNXM1) + Long-Chain-Acyl-ACPs (MNXM730373) + 8 NADPH (MNXM738702) = 4 CO2 (MNXM13) + 8 NADP(+) (MNXM5) + 4 CoA (MNXM727276) + Tetramethylated-mycocerosyl-MAS (MNXM744220) + 4 H2O (WATER)
Mass and charge balanced.
Compounds:
- (S)-methylmalonyl-CoA (MNXM1107904; chebi:57327), C25H35N7O19P3S, charge -5, SMILES C[C@@H](C(=O)[O-])C(=O)SCCNC(=O)CCNC(=O)[C@H](O)C(C)(C)COP(=O)([O-])OP(=O)([O-])OC[C@H]1O[C@@H](N2C=NC3=C2N=CN=C3N)[C@H](O)[C@@H]1OP(=O)([O-])[O-]
- H(+) (MNXM1; mnx:PROTON), H, charge 1, SMILES [H+]
- Long-Chain-Acyl-ACPs (MNXM730373; seedM:cpd27419), C27H49N3O9PS*3, charge 0, SMILES [*]CCCCCCCCCCCCC(=O)SCCNC(=O)CCNC(=O)[C@H](O)C(C)(C)COP(=O)([O-])OC[C@H]([NH2+][*])C([*])=O
- NADPH (MNXM738702; chebi:57783), C21H26N7O17P3, charge -4, SMILES NC(=O)C1=CN([C@@H]2O[C@H](COP(=O)([O-])OP(=O)([O-])OC[C@H]3O[C@@H](N4C=NC5=C4N=CN=C5N)[C@H](OP(=O)([O-])[O-])[C@@H]3O)[C@@H](O)[C@H]2O)C=CC1
- CO2 (MNXM13; chebi:16526), CO2, charge 0, SMILES O=C=O
- NADP(+) (MNXM5; chebi:58349), C21H25N7O17P3, charge -3, SMILES NC(=O)C1=CC=C[N+]([C@@H]2O[C@H](COP(=O)([O-])OP(=O)([O-])OC[C@H]3O[C@@H](N4C=NC5=C4N=CN=C5N)[C@H](OP(=O)([O-])[O-])[C@@H]3O)[C@@H](O)[C@H]2O)=C1
- CoA (MNXM727276; chebi:57287), C21H32N7O16P3S, charge -4, SMILES CC(C)(COP(=O)([O-])OP(=O)([O-])OC[C@H]1O[C@@H](N2C=NC3=C2N=CN=C3N)[C@H](O)[C@@H]1OP(=O)([O-])[O-])[C@@H](O)C(=O)NCCC(=O)NCCS
- Tetramethylated-mycocerosyl-MAS (MNXM744220; seedM:cpd36378), C39H73N3O9PS*3, charge 0, SMILES [*]CCCCCCCCCCCCC[C@@H](C)C[C@@H](C)C[C@@H](C)C[C@@H](C)C(=O)SCCNC(=O)CCNC(=O)[C@H](O)C(C)(C)COP(=O)([O-])OC[C@H]([NH2+][*])C([*])=O
- H2O (WATER; mnx:WATER), H2O, charge 0, SMILES [H]O[H]
EC numbers: 2.3.1.111 (mycocerosate synthase)

The same reaction in each source database:
- ModelSEED rxn41034: 8 NADPH + 12 H+ + 4 D-methylmalonyl-CoA + Long-Chain-Acyl-ACPs = 4 H2O + 8 NADP + 4 CoA + 4 CO2 + Tetramethylated-mycocerosyl-MAS
